PARD6G: pathway-derived functional interactions
Reactome functional interaction network. Organism: Homo sapiens.

- PARD6G is functionally linked, without direction, to [same complex, shared input] F11R.
- PARD6G is functionally linked, without direction, to [same complex] PARD3, PRKCI.